MNXR165208: reaction in the MetaNetX namespace

Reaction: 2 S-adenosyl-L-homocysteine + 2 H(+) + Yangonin = 2 S-adenosyl-L-methionine + Bis-noryangonin
Mass and charge balanced.
EC numbers: 2.1.1.M67

The same reaction in each source database:
- MetaCyc RXN-21009: bis-noryangonin + 2 S-adenosyl-L-methionine => yangonin + 2 S-adenosyl-L-homocysteine + H+
